A drug group

Class
  Neuropsychiatric agent
  DG01837  Barbiturate sedative-hypnotics
  DG02030  Anesthetics
  DG02027  General anesthetics
  DG02025  Barbiturate anesthetics
  DG02027  General anesthetics
  DG02025  Barbiturate anesthetics
  DG02025  Barbiturate anesthetics

Name of this drug group: Thiopental
KEGG drug group DG00790

Members
  C07521  Thiopental
  D00714  Thiopental sodium (JP18/USP/INN)  <JP>

Comment
  ATC code: N01AF03 N05CA19
